Listeria monocytogenes evades the host immune response by Tim-3-dependent inhibition of the Keap1/Nrf2 signaling pathway
Mechanisms of Keap1/Nrf2 modulation in bacterial infections: implications in persistence and clearance. Marco Antonio Romero-Durán, et al. Front Immunol. 2024;15(NA). PMC11700987, F4

Listeria monocytogenes evades the host immune response by Tim-3-dependent inhibition of the Keap1/Nrf2 signaling pathway. Interaction of L. monocytogenes with Tim-3 (the macrophage type I membrane protein) induces ubiquitination and degradation of the downstream transcription factor Nrf2. A decrease in Nrf2 levels reduces the expression of the effector genes CD36 and HO-1, which decreases the phagocytic capacity of macrophages and favors bacterial survival. Restoration of Nrf2 levels reverses these effects, suggesting that Nrf2 activation may enhance bacterial clearance from infected tissues. ARE, antioxidant response element; CD-36, platelet glycoprotein 4; Cul3, Cullin 3 protein; E3, E3 ubiquitin ligase; HO-1, Heme oxygenase-1; Keap1, Kelch-like ECH-associated protein 1; Nrf2, nuclear transcription factor erythroid 2-related factor 2; TRIM, tripartite motif family proteins; Ub, ubiquitin

Automatic matches of the figure's words to Homo sapiens gene names (unchecked): CUL3, KEAP1, CD36
